# CLEC2B
Organism: Homo sapiens
Protein name: C-type lectin domain family 2 member B

Receptors in cell-cell communication lists:
- KLRF1 (Killer cell lectin-like receptor subfamily F member 1): listed by CellPhoneDB (via LIANA), CellPhoneDB v5, CellTalkDB, ConnectomeDB2025, ICELLNET v2, LIANA consensus, LRdb, NicheNet v2, connectomeDB2020; Signaling by Lectin; ligand-receptor; plasma membrane ligand; PMID 24223577, 17057721, 23929856
- KLRB1 (Killer cell lectin-like receptor subfamily B member 1): listed by CellChatDB (via LIANA), CellChatDB v2, NicheNet v2; CLEC signalling; cell-cell contact; PMID 24223577